Reaction: C00183_biomass + a tRNAVal = L-Valyl-tRNA(Val)
Not balanced or not checked.
Compounds:
- C00183_biomass (MNXM496860; seedM:cpd29881)
- a tRNAVal (MNXM90885; metacycM:VAL-tRNAs), C28H34N11O21P3*, charge -3, SMILES [*]OP(=O)([O-])OC[C@H]1O[C@@H](N2C=CC(N)=NC2=O)[C@H](O)[C@@H]1OP(=O)([O-])OC[C@H]1O[C@@H](N2C=CC(N)=NC2=O)[C@H](O)[C@@H]1OP(=O)([O-])OC[C@H]1O[C@@H](N2C=NC3=C(N)N=CN=C32)[C@H](O)[C@@H]1O
- L-Valyl-tRNA(Val) (MNXM741267; seedM:cpd12133)

The same reaction in each source database:
- ModelSEED: L-Valyl-tRNA(Val) = tRNA(Val) + C00183_biomass

Names: Bc14

Source identifiers: ModelSEED rxn31613
MetaNetX MNXR179928
